txndc12 (ZFIN:ZDB-GENE-050522-497)
Organism: Danio rerio
Type: Gene Ontology causal activity model

Annotated activities:
- txndc12 acts causally upstream of or within detoxification of hydrogen peroxide [direct assay: PMID 30359749]
- txndc12 acts causally upstream of or within DNA damage response [direct assay: PMID 30359749]
- txndc12 has protein-disulfide reductase [NAD(P)H] activity [direct assay: PMID 30359749]